Curated chemical-gene interactions, Comparative Toxicogenomics Database
Organism: organism not stated

Interactions in context:
- ABCC2 protein results in increased export of the compound (PMID 11834888)
- Sulfinpyrazone inhibits the reaction [ABCC2 protein results in increased export of the compound] (PMID 11834888)

Effects on cell and tissue processes:
- MCL1 protein affects the reaction [the compound results in increased apoptotic process] (PMID 21750559)
- the compound results in increased apoptotic process (PMID 21750559)
- the compound results in decreased microtubule cytoskeleton organization (PMID 22044164)

Compound: Vinblastine (MeSH D014747)
